Target: ATP6V1C1
Organism: Homo sapiens
Identifier: P21283
Protein name: V-type proton ATPase subunit C 1

Regulation collected from pathway and interaction resources:
- ATR (Serine/threonine-protein kinase ATR) acts on ATP6V1C1 [SPIKE; PMID 18077418]
- CREB1 (Cyclic AMP-responsive element-binding protein 1) induces transcription of ATP6V1C1 [TFactS; PMID 14973073]

Intercellular roles and location: intracellular, receptor